Data on one enzyme class from the literature (BRENDA) (part 1 of 2)
Reaction: Endotype eliminative cleavage of L-alpha-rhamnopyranosyl-(1->4)-alpha-D-galactopyranosyluronic acid bonds of rhamnogalacturonan I domains in ramified hairy regions of pectin leaving L-rhamnopyranose at the reducing end and 4-deoxy-4,5-unsaturated D-galactopyranosyluronic acid at the non-reducing end.
Natural substrates and products in Aspergillus aculeatus: rhamnogalacturonan I -> rhamnogalacturonan I oligosaccharides with alpha-L-rhamnopyranose at the reducing end and 4-deoxy-4,5-unsaturated D-galactopyranosyluronic acid at the nonreducing end (RGL4 is involved in the degradation of rhamnogalacturonan-I, an important pectic plant cell wall polysaccharide) [Jensen 2010]
Substrates and products in Aspergillus aculeatus: rhamnogalacturonan I -> rhamnogalacturonan I oligosaccharides with alpha-L-rhamnopyranose at the reducing end and 4-deoxy-4,5-unsaturated D-galactopyranosyluronic acid at the nonreducing end (RG-lyase is active toward oligomers that contain at least six GalA units, i.e. degree of polymerization 12 with a GalA at the nonreducing and a Rha at the reducing end. The preferential cleavage site is for the smaller oligomers four residues, and for the largest oligomer six residues from the reducing Rha. From the observed cleavage patterns it can be speculated that in hairy regions, the rhamnogalacturonan stretches have to be at least 16 residues long for the RG-lyase in order to produce one tetramer) [Mutter 1998a]; rhamnogalacturonan I -> rhamnogalacturonan I oligosaccharides with alpha-L-rhamnopyranose at the reducing end and 4-deoxy-4,5-unsaturated D-galactopyranosyluronic acid at the nonreducing end (endolyase cleavage of the alpha-L-Rhap-(1->4)-alpha-D-GalpA glycosidic linkage in partially debranched sycamore rhamnogalacturonan I, thereby generating oligosaccharides terminating at the non-reducing end with a hex-4-enopyranosyluronic acid residue; product: backbone oligosaccharide fragments from partially debranched sycamore rhamnogalacturonan I, recombinant rhamnogalacturonan lyase releases partially galactosylated oligomers with an rhamnogalacturonan backbone of 4, 6, and 8 degree of polymerization from sycamore rhamnogalacturonan I) [Azadi 1995]; rhamnogalacturonan I -> rhamnogalacturonan I oligosaccharides with alpha-L-rhamnopyranose at the reducing end and 4-deoxy-4,5-unsaturated D-galactopyranosyluronic acid at the nonreducing end (the actual size of the average oligosaccharide is a 25-mer to 30-mer (Mr= 4600 Da), indicating that some of the rhamnogalacturonan regions have a structure recalcitrant to degradation. Domain I of RGL4 contributes the catalytic and many substrate binding residues, but domain III contributes two conserved arginines also involved in substrate binding. Domain II mediates the correct respective positioning of domains I and III) [Jensen 2010]; no activity toward polygalacturonic acid at pH 6 or pH 8 either with or without 1 mM Ca2+ in the reaction mixture [Mutter 1996]; rhamnogalacturonan I -> rhamnogalacturonan I oligosaccharides with alpha-L-rhamnopyranose at the reducing end and 4-deoxy-4,5-unsaturated D-galactopyranosyluronic acid at the nonreducing end (rhamnogalacturonase B cleaves alpha-L-Rhap-(1->4)-alpha-D-GalpA bond of rhamnogalacturonan I domains (rhamnogalacturonan backbone) in ramified hairy regions of pectin. Pectin consists of three distinct domains: homogalacturonan (smooth region), rhamnogalacturonan I (RG-I, hairy region), and rhamnogalacturonan-II. Rhamnogalacturonan I consists of repeating stretches of (1->4)-alpha-D-galacturonate-(1->2)-alpha-L-rhamnose dimers in which L-arabinose- and D-galactose-rich side chains may be attached to the rhamnose residues; product: eliminative cleavage alpha-L-Rhap-(1->4)-alpha-D-GalpA bond of rhamnogalacturonan I domains in ramified hairy regions of pectin leaving rhamnose at the nonreducing end and unsaturated galacturonic acid at the nonreducing end) [Mutter 1996]
Substrates and products in Aspergillus aculeatus: rhamnogalacturonan I -> rhamnogalacturonan I oligosaccharides with alpha-L-rhamnopyranose at the reducing end and 4-deoxy-4,5-unsaturated D-galactopyranosyluronic acid at the nonreducing end (rhamnogalacturonan I domains in saponified hairy regions of apple pectin. The enzyme fragments rhamnogalacturonan I by a multiple attack mechanism. The catalytic efficiency of recombinant rhamnogalacturonan lyase increases with decreasing degree of acetylation. Removal of arabinose side chains improves the action of recombinant rhamnogalacturonan lyase. Removal of galactose side chains decreases the catalytic efficiency of recombinant rhamnogalacturonanlyase. The average degree of multiple attack is 2.5 (the degree of multiple attack is defined as the average number of catalytic events, following the first, during the lifetime of an individual enzyme-substrate complex); product: major oligomeric reaction products contain an alternating rhamnogalacturonan backbone with a degree of polymerization of 4, 6, 8, and 10 and with an alpha-D-(4,5)-unsaturated D-galactopyranosyluronic acid at the nonreducing end and an L-rhamnopyranose at the reducing end) [Mutter 1998b]
Metals and ions in Aspergillus aculeatus: Ca2+ (stimulates, no absolute requirement) [Mutter 1996]
KM in Aspergillus aculeatus: for rhamnogalacturonan I (Km-value is 1.3 mg/ml or 0.27 mM cleavable bonds, pH 6.0, 30°C) [Jensen 2010]; for rhamnogalacturonan I (KM-values of recombinant rhamnogalacturonan lyase towards enzyme-treated saponified modified hairy regions of pectin) [Mutter 1998b]
kcat in Aspergillus aculeatus: for rhamnogalacturonan I (kcat-value is 4.1/s, pH 6.0, 30°C) [Jensen 2010]
Function in Aspergillus aculeatus: physiological function (hot buffer-soluble solids from cell wall material of transgenic Solanum tuberosum lines expressing rhamno-galacturonan lyase mutant contain 27% more galacturonic acid and 55% less galactose on fresh potato weight basis, due to the removal of galactan-rich rhamnogalacturonan I segments. All pectin populations of the transgenic strain show consistently low levels of rhamnogalacturonan I segments) [Huang 2016]
Source tissue in Aspergillus aculeatus: culture supernatant [Mutter 1998b]
Variants in Aspergillus aculeatus: H210A (relative activity is 0.001% of wild-type activity) [Jensen 2010]; K150A (relative activity is 0.04% of wild-type activity) [Jensen 2010]
Subunits in Aspergillus aculeatus: x * 55000, SDS-PAGE [Kofod 1994]; x * 54200, calculated from sequence [Kofod 1994]; monomer (1 * 57000, SDS-PAGE) [Mutter 1998b]
Molecular weight in Aspergillus aculeatus: 54200 Da (x * 54200, calculated from sequence) [Kofod 1994]; 55000 Da (x * 55000, SDS-PAGE) [Kofod 1994]; 57000 Da (gel filtration) [Mutter 1998b]
pH optimum in Aspergillus aculeatus: 6 [Kofod 1994, Mutter 1998b]; 6 (Mc-Ilvaine buffer) [Mutter 1996]; 8 (lyase activity toward saponified modified hairy regions from apple pectin is 20% higher in 20 mM Tris-HCl buffer, pH 8, than in 50 mM NaOAc buffer, pH 6) [Mutter 1996]
Temperature optimum in Aspergillus aculeatus: 50 °C [Kofod 1994]; 50-60 °C [Mutter 1998b]
pI in Aspergillus aculeatus: 5.2 (isoelectric focusing) [Kofod 1994]; 5.5 (calculated from sequence) [Kofod 1994]; 5.1-5.3 (zymography) [Mutter 1998b]
pH stability in Aspergillus aculeatus: 6 (unstable below) [Kofod 1994]; 6-8 (40°C, stable) [Mutter 1998b]
Thermal stability in Aspergillus aculeatus: 60 °C (2 h, complete loss of activity) [Kofod 1994]; 40 °C (pH 5.0, 4.5 h, stable) [Mutter 1998b]
Crystal structure in Aspergillus aculeatus: crystals are grown using hanging-drop vapour-diffusion and microseeding techniques. Crystallization conditions: 20% PEG 4000, 9% PEG 400, 0.1 M (NH4)2SO4 and 0.1 M sodium acetate pH 4.4. These crystals diffract to a resolution of 1.5 A. The unit-cell parameters are a = b = 77.0, c = 170.8 A with the possible space group P4(3)2(1)2 or P4(1)2(1)2 [Kadirvelraj 2002]; rhamnogalacturonan lyase reveals a unique three-domain modular structure for polysaccharide lyase family 4 [McDonough 2004]; hanging-drop vapor diffusion, structure determination of the RGL4_K150A and RGL4_H210A enzyme variants. determination of the 2.4 A crystal structure of the RGL4 mutant RGL4_K150A with an rhamnogalacturonan I hexasaccharide. Crystals of the RGL4_K150A variant soaked with a rhamnogalacturonan digest gave a clear picture of substrate bound in the -3/+3 subsites [Jensen 2010]
Cloning in Aspergillus aculeatus: expression in Aspergillus oryzae [Kofod 1994]
Purification in Aspergillus aculeatus: recombinant enzyme [Kadirvelraj 2002, Mutter 1996]; native and recombinant enzyme [Mutter 1998b]
Application in Aspergillus aculeatus: food industry (rhamnogalacturonan lyase is useful in the processing of fruit, where it is important that the commercial pectolytic enzyme preparations solubilize and hydrolyze the branched RG structures, which otherwise remain as colloidally dissolved polymers in the juice and lead to problems during filtration and clarification) [Mutter 1998b]
Natural substrates and products in Bacillus subtilis: rhamnogalacturonan I -> rhamnogalacturonan I oligosaccharides with alpha-L-rhamnopyranose at the reducing end and 4-deoxy-4,5-unsaturated D-galactopyranosyluronic acid at the nonreducing end (rhamnogalacturonan lyases degrades rhamnogalacturonan I, a major component of pectin, through a beta-elimination reaction) [Ochiai 2006]; rhamnogalacturonan I -> rhamnogalacturonan I oligosaccharides with alpha-L-rhamnopyranose at the reducing end and 4-deoxy-4,5-unsaturated D-galactopyranosyluronic acid at the nonreducing end (the enzyme is part of the degradation system of rhamnogalacturonan type I. YesW catalyzes the initial cleavage of the rhamnogalacturonan I main chain, and the resultant oligosaccharides are converted to disaccharides through the extracellular exotype YesX reaction. The disaccharide is finally degraded into its constituent monosaccharides through the reaction of intracellular unsaturated galacturonyl hydrolases YesR and YteR) [Ochiai 2007a]; rhamnogalacturonan I -> rhamnogalacturonan I oligosaccharides with alpha-L-rhamnopyranose at the reducing end and 4-deoxy-4,5-unsaturated D-galactopyranosyluronic acid at the nonreducing end (rhamnogalacturonan lyase produced by plant pathogenic and saprophytic microbes plays an important role in degrading plant cell walls) [Ochiai 2007b]; rhamnogalacturonan I -> rhamnogalacturonan I oligosaccharides with alpha-L-rhamnopyranose at the reducing end and 4-deoxy-4,5-unsaturated D-galactopyranosyluronic acid at the nonreducing end (responsible for an initial cleavage of the rhamnogalacturonan I region of plant cell wall pectin. Bacillus subtilis strain 168 secretes two rhamnogalacturonan lyases, YesW and YesX, extracellularly. YesW cleaves the glycoside bond of the rhamnogalacturonan chain endolytically, and the resultant oligosaccharides are subsequently converted to disaccharides, unsaturated galacturonyl rhamnose, through the exotype YesX reaction) [Ochiai 2009]
Substrates and products in Bacillus subtilis: rhamnogalacturonan I -> rhamnogalacturonan I oligosaccharides with alpha-L-rhamnopyranose at the reducing end and 4-deoxy-4,5-unsaturated D-galactopyranosyluronic acid at the nonreducing end (rhamnogalacturonan I from potatoes. YesW acts on the substrate endolytically and releases both disaccharide and larger saccharides. The enzyme mainly acts on rhamnogalacturonan I backbone, slight activity on polygalacturonan) [Ochiai 2007a]; rhamnogalacturonan I -> rhamnogalacturonan I oligosaccharides with alpha-L-rhamnopyranose at the reducing end and 4-deoxy-4,5-unsaturated D-galactopyranosyluronic acid at the nonreducing end (the substrate-binding site is located in the deep cleft at the center of the beta-propeller, where positively charged (Lys535 and Arg452) and aromatic (Tyr595) amino acid residues are crucial for binding to the substrate through hydrogen bond formation and stacking interaction) [Ochiai 2007b]; rhamnogalacturonan I -> rhamnogalacturonan I oligosaccharides with alpha-L-rhamnopyranose at the reducing end and 4-deoxy-4,5-unsaturated D-galactopyranosyluronic acid at the nonreducing end (endotype eliminative cleavage, the YesW amino acid residues Asn152, Asp172, Asn532, Gly533, Thr534, and Tyr595 in the active cleft bind to rhamnose molecules through hydrogen bonds and van der Waals contacts; product: YesW releases a tetrasaccharide and larger saccharides as a major product) [Ochiai 2009]
Metals and ions in Bacillus subtilis: Ca2+ (1 mM, addition the chelator-treated enzyme restores activity) [Ochiai 2007a]; Co2+ (1 mM, addition the chelator-treated enzyme restores activity) [Ochiai 2007a]; Mn2+ (1 mM, addition the chelator-treated enzyme restores activity) [Ochiai 2007a]; Zn2+ (1 mM, addition the chelator-treated enzyme restores activity) [Ochiai 2007a]; Ca2+ (a calcium ion coordinated by Asp401, Glu422, His363, and His399 may be required for the enzyme activity) [Ochiai 2007b]
KM in Bacillus subtilis: for rhamnogalacturonan I (Km-value is 0.35 mg/ml, pH 7.5, 30°C) [Ochiai 2007a]; for rhamnogalacturonan I (KM-value: 0.13 mg/ml for wild-type enzyme, 1.9 mg/ml for mutant enzyme K535A, 2.5 mg/ml for mutant enzyme R452A, 0.033 mg/ml for mutant enzyme Y595F, 0.1 mg/ml for mutant enzymes D401N and H363A, 0.12 mg/mL for mutant enzyme H399A, pH 7.5, 30°C) [Ochiai 2007b]; for rhamnogalacturonan I (KM-value is 0.181 mg/ml, pH 7.5, 30°C) [Ochiai 2009]
Localisation in Bacillus subtilis: extracellular [Ochiai 2007a, Ochiai 2007b, Ochiai 2009]
Subunits in Bacillus subtilis: x * 64000, SDS-PAGE [Ochiai 2006]; x * 64444, calculated from sequence [Ochiai 2006, Ochiai 2009]; monomer (1 * 68000, SDS-PAGE) [Ochiai 2007a]; monomer (1 * 64444, mature form of YesW including the C-terminal 8His-tag) [Ochiai 2007a]
Molecular weight in Bacillus subtilis: 64000 Da (x * 64000, SDS-PAGE) [Ochiai 2006]; 64444 Da (x * 64444, calculated from sequence) [Ochiai 2006, Ochiai 2009]; 64444 Da (1 * 64444, mature form of YesW including the C-terminal 8His-tag) [Ochiai 2007a]; 65000 Da (gel filtration) [Ochiai 2007a]; 68000 Da (1 * 68000, SDS-PAGE) [Ochiai 2007a]
pH optimum in Bacillus subtilis: 8 [Ochiai 2007a]; 7.5 (assay at) [Ochiai 2007b, Ochiai 2009]
pH range in Bacillus subtilis: 7-9 (pH 7.0: about 40% of maximal activity, pH 9.0: about 50% of maximal activity) [Ochiai 2007a]
Temperature optimum in Bacillus subtilis: 30 °C (assay at) [Ochiai 2007a, Ochiai 2007b, Ochiai 2009]; 65 °C [Ochiai 2007a]
Temperature range in Bacillus subtilis: 40-75 °C (40°C: about 45% of maximal activity, 75°C: about 50% of maximal activity) [Ochiai 2007a]
Thermal stability in Bacillus subtilis: 60 °C (5 min, stable below) [Ochiai 2007a]
Crystal structure in Bacillus subtilis: sitting-drop vapour-diffusion method with 2-methyl-2,4-pentanediol as a precipitant [Ochiai 2006]; sitting-drop vapor diffusion method, crystal structures of YesW and its complex with galacturonan disaccharide, a reaction product analogue, are determined at 1.4 and 2.5 A resolutions with final R-factors of 16.4% and 16.6%, respectively. The enzyme is composed of an eight-bladed beta-propeller with a deep cleft in the center as a basic scaffold [Ochiai 2007b]; crystallization of YesW in complex with rhamnose, sitting drop vapor diffusion method, structure determined at 1.32 A and 1.65 resolution, respectively [Ochiai 2009]
Cloning in Bacillus subtilis: expression in Escherichia coli and Bacillus subtilis strain natto [Ochiai 2007a]; expression in Escherichia coli [Ochiai 2009]
Purification in Bacillus subtilis: recombinant enzyme from Escherichia coli cells [Ochiai 2007a]
Substrates and products in Acetivibrio thermocellus: pectic galactan -> ? [Dhillon 2016]; pectin -> ? (25% methyl-esterified) [Dhillon 2016]; potato galactan -> ? [Dhillon 2016]; potato rhamnogalacturonan I -> rhamnogalacturonan I oligosaccharides with alpha-L-rhamnopyranose at the reducing end and 4-deoxy-4,5-unsaturated D-galactopyranosyluronic acid at the nonreducing end [Dhillon 2016]; soybean rhamnogalacturonan I -> rhamnogalacturonan I oligosaccharides with alpha-L-rhamnopyranose at the reducing end and 4-deoxy-4,5-unsaturated D-galactopyranosyluronic acid at the nonreducing end [Dhillon 2016]
Metals and ions in Acetivibrio thermocellus: Ca2+ (3 mM, 1.5fold activation of wild-type, 1.3fold activation of truncated mutant protein of 63900 Da) [Dhillon 2016]
KM in Acetivibrio thermocellus: for pectic galactan (Km value of wild-type 10 mg/ml, of truncated mutant 11.2 mg/ml, respectively, pH 8.5, 70°C) [Dhillon 2016]; for potato galactan (Km value of wild-type 4.7 mg/ml, of truncated mutant 6.4 mg/ml, respectively, pH 8.5, 70°C) [Dhillon 2016]; for soybean rhamnogalacturonan I (Km value of wild-type 4.8 mg/ml, of truncated mutant 5.1 mg/ml, respectively, pH 8.5, 70°C) [Dhillon 2016]; for potato rhamnogalacturonan I (Km value of wild-type 4.9 mg/ml, of truncated mutant 6.0 mg/ml, respectively, pH 8.5, 70°C) [Dhillon 2016]; for Pectin (Km value of wild-type 8.2 mg/ml, of truncated mutant 7.6 mg/ml, respectively, pH 8.5, 70°C) [Dhillon 2016]
kcat in Acetivibrio thermocellus: 2.1 s-1 for potato galactan (truncated mutant, pH 8.5, 70°C) [Dhillon 2016]; 2.3 s-1 for Pectin (truncated mutant, pH 8.5, 70°C) [Dhillon 2016]; 4.8 s-1 for pectic galactan (truncated mutant, pH 8.5, 70°C) [Dhillon 2016]; 6 s-1 for potato rhamnogalacturonan I (truncated mutant, pH 8.5, 70°C) [Dhillon 2016]; 6.4 s-1 for potato galactan (wild-type, pH 8.5, 70°C) [Dhillon 2016]; 6.9 s-1 for soybean rhamnogalacturonan I (truncated mutant, pH 8.5, 70°C) [Dhillon 2016]; 7.7 s-1 for pectic galactan (wild-type, pH 8.5, 70°C) [Dhillon 2016]; 9.8 s-1 for Pectin (wild-type, pH 8.5, 70°C) [Dhillon 2016]; 21 s-1 for potato rhamnogalacturonan I (wild-type, pH 8.5, 70°C) [Dhillon 2016]; 21.2 s-1 for soybean rhamnogalacturonan I (wild-type, pH 8.5, 70°C) [Dhillon 2016]
kcat/KM in Acetivibrio thermocellus: for pectic galactan (kcat/Km value of wild-type 0.77 ml/mg/s, of truncated mutant 0.43 ml/mg/s, respectively, pH 8.5, 70°C) [Dhillon 2016]; for Pectin (kcat/Km value of wild-type 1.19 ml/mg/s, of truncated mutant 0.3 ml/mg/s, respectively, pH 8.5, 70°C) [Dhillon 2016]; for potato galactan (kcat/Km value of wild-type 1.36 ml/mg/s, of truncated mutant 0.32 ml/mg/s, respectively, pH 8.5, 70°C) [Dhillon 2016]; for soybean rhamnogalacturonan I (kcat/Km value of wild-type 4.1 ml/mg/s, of truncated mutant 1.35 ml/mg/s, respectively, pH 8.5, 70°C) [Dhillon 2016]; for potato rhamnogalacturonan I (kcat/Km value of wild-type 4.28 ml/mg/s, of truncated mutant 1.13 ml/mg/s, respectively, pH 8.5, 70°C) [Dhillon 2016]
Specific activity in Acetivibrio thermocellus: 4.5 µmol/min/mg (substrate soybean rhamnogalacturonan I, pH 8.5, temperature not specified in the publication) [Dhillon 2016]
Function in Acetivibrio thermocellus: physiological function (both the full-length Rgl protein (80000 Da) and its truncated derivative (63900 Da) display maximum activity against rhamnogalacturonan I) [Dhillon 2016]
Variants in Acetivibrio thermocellus: expression of a protein derivative without the N-terminal Dockerin I. Truncated protein has a molecular mass of 63900 Da [Dhillon 2016]
pH optimum in Acetivibrio thermocellus: 8.5 [Dhillon 2016]
Temperature optimum in Acetivibrio thermocellus: 60 °C (truncated mutant protein of 63900 Da) [Dhillon 2016]; 70 °C (wild-type) [Dhillon 2016]
Cloning in Acetivibrio thermocellus: expression in Escherichia coli [Dhillon 2016]
Substrates and products in Penicillium chrysogenum: azurine-crosslinked rhamnogalacturonan -> azurine-crosslinked unsaturated rhamnogalacturonan oligosaccharides [Iwai 2015]; degalactosylated rhamnogalacturonan -> ? [Iwai 2015]; no substrate: homogalacturonan [Iwai 2015]; rhamnogalacturonan -> rhamnogalacturonan tetrasaccharide with 4-deoxy-4,5-unsaturated galacturonic acid at the nonreducing end (i.e. soybean rhamnogalacturonan) [Iwai 2015]
Metals and ions in Penicillium chrysogenum: Ca2+ (1 mM, 130% of initial activity) [Iwai 2015]
Inhibitors (-) in Penicillium chrysogenum: Cu2+ (10% of initial activity) [Iwai 2015]; Hg2+ (3% of initial activity) [Iwai 2015]
KM in Penicillium chrysogenum: for degalactosylated rhamnogalacturonan (Km value 0.74 mg/ml, pH 7.0, 37°C) [Iwai 2015]; for rhamnogalacturonan (Km value 1.67 mg/ml, pH 7.0, 37°C) [Iwai 2015]
Specific activity in Penicillium chrysogenum: 2-2.5 µmol/min/mg (substrate rhamnogalacturonan, pH 7.0, 37°C) [Iwai 2015]
Localisation in Penicillium chrysogenum: extracellular [Iwai 2015]
Source tissue in Penicillium chrysogenum: culture fluid [Iwai 2015]
Post-translational modification in Penicillium chrysogenum: no glycoprotein (protein does not contain N-linked carbohydrates) [Iwai 2015]
Subunits in Penicillium chrysogenum: x * 51000, SDS-PAGE, x * 54449, calculated from sequence [Iwai 2015]
pH optimum in Penicillium chrysogenum: 7-8 [Iwai 2015]
Temperature optimum in Penicillium chrysogenum: 40 °C [Iwai 2015]
pH stability in Penicillium chrysogenum: 7 (40°C, stable for at least 1 h) [Iwai 2015]
Thermal stability in Penicillium chrysogenum: 40 °C (pH 7.0, stable for at least 1 h) [Iwai 2015]
Cloning in Penicillium chrysogenum: expression in Escherichia coli [Iwai 2015]
Purification in Penicillium chrysogenum: from culture liquid [Iwai 2015]
Substrates and products in Cellvibrio japonicus: potato pectic galactan -> potato pectic galactan oligosaccharides (apple-derived and potato-derived rhamnogalacturonan substrates. The enzyme has a strong preference for rhamnogalacturonans that contain galactose side chains, and which are not esterified. The increase in absorbance at 235 nm indicates that glycosidic bond cleavage is mediated via a beta-elimination mechanism) [McKie 2001]; rhamnogalacturonan I -> rhamnogalacturonan I oligosaccharides with alpha-L-rhamnopyranose at the reducing end and 4-deoxy-4,5-unsaturated D-galactopyranosyluronic acid at the nonreducing end (apple-derived and potato-derived rhamnogalacturonan substrates. The enzyme has a strong preference for rhamnogalacturonans that contain galactose side chains, and which are not esterified. The increase in absorbance at 235 nm indicates that glycosidic bond cleavage is mediated via a beta-elimination mechanism) [McKie 2001]
Metals and ions in Cellvibrio japonicus: Ca2+ (absolute requirement for calcium) [McKie 2001]
KM in Cellvibrio japonicus: for potato pectic galactan (KM-value: 8.5 mg/ml at pH 9.5) [McKie 2001]
kcat in Cellvibrio japonicus: for potato pectic galactan (kcat-value: 6500/s at pH 9.5) [McKie 2001]
Subunits in Cellvibrio japonicus: x * 93415, calculated from sequence [McKie 2001]
Molecular weight in Cellvibrio japonicus: 93415 Da (x * 93415, calculated from sequence) [McKie 2001]
pH optimum in Cellvibrio japonicus: 9.5 [McKie 2001]
pH range in Cellvibrio japonicus: 8.5-10.5 (pH 8.5: about 60% of maximal activity, pH 10.5: about about 40% of maximal activity) [McKie 2001]
Thermal stability in Cellvibrio japonicus: 55 °C (10 min, about 5% loss of activity) [McKie 2001]; 60 °C (10 min, about 40% loss of activity) [McKie 2001]; 65 °C (10 min, about 65% loss of activity) [McKie 2001]
Stability in Cellvibrio japonicus: completely resistant to proteinase attack [McKie 2001]
Cloning in Cellvibrio japonicus: expression in Escherichia coli. Expression of the three modules of the Pseudomonas protein in Escherichia coli shows that its C-terminal module is a functional cellulose-binding domain, and the N-terminal module consists of a catalytic domain that hydrolyzes rhamnogalacturonan-containing substrates [McKie 2001]
Substrates and products in Ruminiclostridium cellulolyticum: potato pectic galactan -> potato pectic galactan oligosaccharides (beta-eliminative cleavage of the alpha-L-Rhap-(1->4)-alpha-D-GalpA glycosidic bond in the backbone of rhamnogalacturonan I (RGI) via a beta-elimination mechanism. Its specific activity on potato pectic galactan and rhamnogalacturonan is 28 and 3.6 IU/mg, respectively, indicating that Rgl11Y requires galactan decoration of the rhamnogalacturonan backbone; product: beta-eliminative cleavage of glycosidic bonds with the production of DELTA4,5 unsaturated sugar can be followed spectrophotometrically at 235 nm) [Pages 2003]; rhamnogalacturonan I -> rhamnogalacturonan I oligosaccharides with alpha-L-rhamnopyranose at the reducing end and 4-deoxy-4,5-unsaturated D-galactopyranosyluronic acid at the nonreducing end (beta-eliminative cleavage of the alpha-L-Rhap-(1->4)-alpha-D-GalpA glycosidic bond in the backbone of rhamnogalacturonan I (RGI) via a beta-elimination mechanism. Its specific activity on potato pectic galactan and rhamnogalacturonan is 28 and 3.6 IU/mg, respectively, indicating that Rgl11Y requires galactan decoration of the rhamnogalacturonan backbone; product: beta-eliminative cleavage of glycosidic bonds with the production of DELTA4,5 unsaturated sugar can be followed spectrophotometrically at 235 nm) [Pages 2003]
Metals and ions in Ruminiclostridium cellulolyticum: Ca2+ (required for activity) [Pages 2003]
Inhibitors (-) in Ruminiclostridium cellulolyticum: EDTA (completely abolishes activity against potato pectic galactan) [Pages 2003]
KM in Ruminiclostridium cellulolyticum: for potato pectic galactan (Km-value: 1 g/l, pH 8.5, 37°C) [Pages 2003]
kcat in Ruminiclostridium cellulolyticum: 34 s-1 for potato pectic galactan (pH 8.5, 37°C) [Pages 2003]
Localisation in Ruminiclostridium cellulolyticum: cellulosome (Rgl11Y is incorporated in the Clostridium cellulolyticum cellulosome through a typical cohesin-dockerin interaction) [Pages 2003]
Subunits in Ruminiclostridium cellulolyticum: x * 75000, SDS-PAGE [Pages 2003]
Molecular weight in Ruminiclostridium cellulolyticum: 75000 Da (x * 75000, SDS-PAGE) [Pages 2003]
pH optimum in Ruminiclostridium cellulolyticum: 8.5 (substrate: potato pectic galactan) [Pages 2003]
pH range in Ruminiclostridium cellulolyticum: 10 (completely inactive at, substrate: potato pectic galactan) [Pages 2003]
Temperature optimum in Ruminiclostridium cellulolyticum: 37 °C (assay at) [Pages 2003]
Cloning in Ruminiclostridium cellulolyticum: expression in Escherichia coli [Pages 2003]

Enzyme: EC 4.2.2.23: rhamnogalacturonan endolyase.
Class: Lyases > Carbon-oxygen lyases > Acting on polysaccharides
Synonyms: alpha-L-rhamnopyranosyl-(1->4)-alpha-D-galactopyranosyluronide lyase, RG lyase, RG-lyase, RGase B, Rgl11A, Rgl11Y, RGL4, RglA, rhamnogalacturonan alpha-L-rhamnopyranosyl-(1,4)-alpha-D-galactopyranosyluronide lyase, rhamnogalacturonan lyase A, rhamnogalacturonase B, RhiE, YesW
MetaCyc pathways: rhamnogalacturonan type I degradation II (bacteria)
Protein in Aspergillus aculeatus: studied in [Kadirvelraj 2002, Mutter 1998a, Azadi 1995, Mutter 1998b]; rglA (Q00019) [McDonough 2004, Kofod 1994, Jensen 2010, Huang 2016]; recombinantly produced in Aspergillus oryzae [Mutter 1996]
Names used in Aspergillus aculeatus: RG-lyase [Kadirvelraj 2002, Mutter 1998a, McDonough 2004, Mutter 1998b]; RGase B [Azadi 1995, Kofod 1994, Mutter 1996]; rhamnogalacturonase B [Azadi 1995, Kofod 1994, Mutter 1996]; RGL4 [Jensen 2010]; alpha-L-rhamnopyranosyl-(1->4)-alpha-D-galactopyranosyluronide lyase [Mutter 1996]; rhamnogalacturonan alpha-L-rhamnopyranosyl-(1,4)-alpha-D-galactopyranosyluronide lyase [Mutter 1998b]; RglA [Huang 2016]
Protein in Bacillus subtilis: yesW (O31526) [Ochiai 2006, Ochiai 2007a, Ochiai 2007b, Ochiai 2009]
Names used in Bacillus subtilis: YesW [Ochiai 2006, Ochiai 2007b, Ochiai 2009]; RG lyase [Ochiai 2007b]
Protein in Acetivibrio thermocellus: Cthe_0246 (A3DC06) [Dhillon 2016]
Names used in Acetivibrio thermocellus: RglF [Dhillon 2016]
Protein in Penicillium chrysogenum: Pcrgl4A (W8VJU1) [Iwai 2015]
Names used in Penicillium chrysogenum: Rgl4A [Iwai 2015]
Protein in Cellvibrio japonicus: Q9AF09 [McKie 2001]
Names used in Cellvibrio japonicus: Rgl11A [McKie 2001]
Protein in Ruminiclostridium cellulolyticum: studied in [Pages 2003]
Names used in Ruminiclostridium cellulolyticum: Rgl11Y [Pages 2003]

References:
[Kadirvelraj 2002] Kadirvelraj, R.; Harris, P.; Poulsen, J.C.; Kauppinen, S.; Larsen, S. A stepwise optimization of crystals of rhamnogalacturonan lyase from Aspergillus aculeatus (2002), Acta Crystallogr. Sect. D, 58, 1346-1349.
[Ochiai 2006] Ochiai, A.; Yamasaki, M.; Itoh, T.; Mikami, B.; Hashimoto, W.; Murata, K. Crystallization and preliminary X-ray analysis of the rhamnogalacturonan lyase YesW from Bacillus subtilis strain 168, a member of polysaccharide lyase family 11 (2006), Acta Crystallogr. Sect. F, 62, 438-440.
[Ochiai 2007a] Ochiai, A.; Itoh, T.; Kawamata, A.; Hashimoto, W.; Murata, K. Plant cell wall degradation by saprophytic Bacillus subtilis strains: gene clusters responsible for rhamnogalacturonan depolymerization (2007), Appl. Environ. Microbiol., 73, 3803-3813.
[McKie 2001] McKie, V.A.; Vincken, J.P.; Voragen, A.G.; van den Broek, L.A.; Stimson, E.; Gilbert, H.J. A new family of rhamnogalacturonan lyases contains an enzyme that binds to cellulose (2001), Biochem. J., 355, 167-177.
[Mutter 1998a] Mutter, M.; Renard, C.M.; Beldman, G.; Schols, H.A.; Voragen, A.G. Mode of action of RG-hydrolase and RG-lyase toward rhamnogalacturonan oligomers. Characterization of degradation products using RG-rhamnohydrolase and RG-galacturonohydrolase (1998), Carbohydr. Res., 311, 155-164.
[McDonough 2004] McDonough, M.A.; Kadirvelraj, R.; Harris, P.; Poulsen, J.C.; Larsen, S. Rhamnogalacturonan lyase reveals a unique three-domain modular structure for polysaccharide lyase family 4 (2004), FEBS Lett., 565, 188-194.
[Azadi 1995] Azadi, P.; O'Neill, M.A.; Bergmann, C.; Darvill, A.G.; Albersheim, P. The backbone of the pectic polysaccharide rhamnogalacturonan I is cleaved by an endohydrolase and an endolyase (1995), Glycobiology, 5, 783-789.
[Pages 2003] Pages, S.; Valette, O.; Abdou, L.; Belaich, A.; Belaich, J.P. A rhamnogalacturonan lyase in the Clostridium cellulolyticum cellulosome (2003), J. Bacteriol., 185, 4727-4733.
[Kofod 1994] Kofod, L.V. Kauppinen, S.; Christgau, S.; Andersen, L.N.; Heldt-Hansen, H.P.; Dörreich, K.; Dalboge, H.: Cloning and characterization of two structurally and functionally divergent rhamnogalacturonases from Aspergillus aculeatus (1994), J. Biol. Chem., 269, 29182-29189.
[Ochiai 2007b] Ochiai, A.; Itoh, T.; Maruyama, Y.; Kawamata, A.; Mikami, B.; Hashimoto, W.; Murata, K. A novel structural fold in polysaccharide lyases: Bacillus subtilis family 11 rhamnogalacturonan lyase YesW with an eight-bladed beta-propeller (2007), J. Biol. Chem., 282, 37134-37145.
[Ochiai 2009] Ochiai, A.; Itoh, T.; Mikami, B.; Hashimoto, W.; Murata, K. Structural determinants responsible for substrate recognition and mode of action in family 11 polysaccharide lyases (2009), J. Biol. Chem., 284, 10181-10189.
[Jensen 2010] Jensen, M.H.; Otten, H.; Christensen, U.; Borchert, T.V.; Christensen, L.L.; Larsen, S.; Leggio, L.L. Structural and biochemical studies elucidate the mechanism of rhamnogalacturonan lyase from Aspergillus aculeatus (2010), J. Mol. Biol., 404, 100-111.
[Mutter 1996] Mutter, M.; Colquhoun, I.J. Schols, H.A.; Beldman, G.; Voragen, A.G.: Rhamnogalacturonase B from Aspergillus aculeatus is a rhamnogalacturonan alpha-L-rhamnopyranosyl-(1->4)-alpha-D-galactopyranosyluronide lyase (1996), Plant Physiol., 110, 73-77.
[Mutter 1998b] Mutter, M.; Colquhoun, I.J.; Beldman, G.; Schols, H.A.; Bakx, E.J.; Voragen, A.G. Characterization of recombinant rhamnogalacturonan alpha-L-rhamnopyranosyl-(1,4)-alpha-D-galactopyranosyluronide lyase from Aspergillus aculeatus. An enzyme that fragments rhamnogalacturonan I regions of pectin (1998), Plant Physiol., 117, 141-152.
[Huang 2016] Huang, J.H.; Kortstee, A.; Dees, D.C.; Trindade, L.M.; Schols, H.A.; Gruppen, H. Modification of potato cell wall pectin by the introduction of rhamnogalacturonan lyase and beta-galactosidase transgenes and their side effects (2016), Carbohydr. Polym., 144, 9-16 .
[Iwai 2015] Iwai, M.; Yamada, H.; Ikemoto, T.; Matsumoto, S.; Fujiwara, D.; Takenaka, S.; Sakamoto, T. Biochemical characterization and overexpression of an endo-rhamnogalacturonan lyase from Penicillium chrysogenum (2015), Mol. Biotechnol., 57, 539-548 .
[Dhillon 2016] Dhillon, A.; Fernandes, V.O.; Dias, F.M.; Prates, J.A.; Ferreira, L.M.; Fontes, C.M.; Centeno, M.S.; Goyal, A. A New member of family 11 polysaccharide lyase, rhamnogalacturonan lyase (CtRGLf) from Clostridium thermocellum (2016), Mol. Biotechnol., 58, 232-240 .